Text mining of the figure suggests these Homo sapiens genes: VEGFA, VEGFB, VEGFC, VEGFD, PGF, MTMR8, MTMR9, PIK3CA, PIK3CB, PIK3CD, PIK3CG, PIK3R3, PIK3R4, PIK3R5, PIK3R6, PIK3R1, PIK3R2, AKT1, AKT2, AKT3

Caption: A hypothesized signal pathway that Mtmr8 regulates artery specification and hematovascular progenitor specification in zebrafish embryo. Mtmr8 inhibits PI3K/Akt pathway, and activates Hh and Vegf signaling pathway, which may interact with each other in regulating vasculature development. The pink arrows indicate the regulatory loop.
Paper: Mtmr8 is essential for vasculature development in zebrafish embryos. Jie Mei, et al. BMC Dev Biol. 2010;10:96-96. PMC2944161, F8
Pathway figure: Hypothesized signal pathway that Mtmr8 regulates artery specification and hematovascular progenitor specification in zebrafish embryo
